Drug: Cadisegliatin (USAN)
KEGG drug D12320

Properties
* Formula: C21H33N3O4S2
* Exact mass: 455.1912
* Mol weight: 455.64

Efficacy
* Antidiabetic, Glucokinase activator

Targets
* GCK

Pathways of the targets
* Glycolysis / Gluconeogenesis (hsa00010)
* Type II diabetes mellitus (hsa04930)

Classification
* Target-based classification of drugs > Enzymes > Transferases (EC2) > Phosphotransferase > GCK

Comment
* Adjunct to insulin therapy for the treatment of diabetes

Cross-references
* CAS: 859525-02-3
* PubChem: 497620733
